One subsystem of Swainston2016 - Reconstruction of human metabolic network (Recon 2.2) (BioModels MODEL1603150001), a genome-scale metabolic model of Homo sapiens: 59 reactions and 21 genes.

1. beta-N-acetylglucosaminylglycopeptide beta-1,4-galactosyltransferase, Golgi, EC 2.4.1.38
   2 UDP-D-galactose(2-) + Core 4 => 2 H+ + 2 UDP(3-) + keratan sulfate II (core 4-linked) biosynthesis, precursor 1  (Golgi apparatus)
   Genes: B4GALT1 [HGNC:924] or B4GALT2 [HGNC:925] or B4GALT3 [HGNC:926] or B4GALT5 [HGNC:928]
   Evidence: PMID 10747980, 12512857, 1903938, 3094506, 3144273, 9405390, 9435216
   Note: Keratan sulfate II biosynthesis NCD

2. beta-galactoside alpha-2,3-sialyltransferase, EC 2.4.99.4
   CMP-N-acetyl-beta-neuraminate(2-) + keratan sulfate II (core 4-linked) biosynthesis, precursor 1 => H+ + keratan sulfate II (core 4-linked) boisynthesis, precursor 2 + CMP(2-)  (Golgi apparatus)
   Genes: ST3GAL1 [HGNC:10862] or ST3GAL2 [HGNC:10863] or ST3GAL4 [HGNC:10864]
   Evidence: PMID 10504389, 7901202, 8027041, 8288606, 8920913

3. N-acetyllactosaminide beta-1,3-N-acetylglucosaminyltransferase, Golgi apparatus, EC 2.4.1.149
   UDP-N-acetyl-alpha-D-glucosamine(2-) + keratan sulfate II (core 4-linked) boisynthesis, precursor 2 => H+ + UDP(3-) + keratan sulfate II (core 4-linked) biosynthesis, precursor 3  (Golgi apparatus)
   Genes: B3GNT4 [HGNC:15683] or B3GNT2 [HGNC:15629] or B4GAT1 [HGNC:15685] or QTGAL [HGNC:21727] or B3GNT8 [HGNC:24139] or B3GNT7 [HGNC:18811] or B3GNT8 [HGNC:24139] or B3GNT2 [HGNC:15629] or B3GNT3 [HGNC:13528]
   Evidence: PMID 10747980, 11042166, 12061784, 12512857, 15560372, 15620693, 9405606

4. beta-N-acetylglucosaminylglycopeptide beta-1,4-galactosyltransferase, Golgi, EC 2.4.1.38
   UDP-D-galactose(2-) + keratan sulfate II (core 4-linked) biosynthesis, precursor 3 => H+ + UDP(3-) + keratan sulfate II (core 4-linked) biosynthesis, precursor 4  (Golgi apparatus)
   Genes: B4GALT1 [HGNC:924] or B4GALT2 [HGNC:925] or B4GALT3 [HGNC:926] or B4GALT5 [HGNC:928]
   Evidence: PMID 10747980, 12512857, 1903938, 3094506, 3144273, 9405390, 9435216
   Note: Keratan sulfate II biosynthesis NCD

5. N-acetyllactosaminide beta-1,3-N-acetylglucosaminyltransferase, Golgi apparatus, EC 2.4.1.149
   UDP-N-acetyl-alpha-D-glucosamine(2-) + keratan sulfate II (core 4-linked) biosynthesis, precursor 4 => H+ + UDP(3-) + keratan sulfate II (core 4-linked) biosynthesis, precursor 5  (Golgi apparatus)
   Genes: B3GNT2 [HGNC:15629] or B4GAT1 [HGNC:15685] or B3GNT2 [HGNC:15629] or B3GNT8 [HGNC:24139] or B3GNT7 [HGNC:18811] or B3GNT8 [HGNC:24139] or QTGAL [HGNC:21727] or B3GNT4 [HGNC:15683] or B3GNT3 [HGNC:13528]
   Evidence: PMID 10747980, 11042166, 12061784, 12512857, 15560372, 15620693, 9405606

6. galactose/N-acetylglucosamine 6-O-sulfotransferase, Golgi apparatus
   keratan sulfate II (core 4-linked) biosynthesis, precursor 5 + 3'-phosphonato-5'-adenylyl sulfate(4-) => H+ + keratan sulfate II (core 4-linked) biosynthesis, precursor 6 + adenosine 3',5'-bismonophosphate(4-)  (Golgi apparatus)
   Genes: CHST2 [HGNC:1970] or CHST4 [HGNC:1972] or CHST5 [HGNC:1973] or CHST6 [HGNC:6938]
   Evidence: PMID 10330415, 10491328, 10913333, 11278593, 12403612, 12855678, 9722682

7. beta-N-acetylglucosaminylglycopeptide beta-1,4-galactosyltransferase, Golgi, EC 2.4.1.38
   UDP-D-galactose(2-) + keratan sulfate II (core 4-linked) biosynthesis, precursor 6 => H+ + UDP(3-) + keratan sulfate II (core 4-linked) biosynthesis, precursor 7  (Golgi apparatus)
   Genes: B4GALT1 [HGNC:924] or B4GALT2 [HGNC:925] or B4GALT3 [HGNC:926] or B4GALT5 [HGNC:928]
   Evidence: PMID 10747980, 12512857, 1903938, 3094506, 3144273, 9405390, 9435216
   Note: Keratan sulfate II biosynthesis NCD

8. N-acetyllactosaminide beta-1,3-N-acetylglucosaminyltransferase, Golgi apparatus, EC 2.4.1.149
   UDP-N-acetyl-alpha-D-glucosamine(2-) + keratan sulfate II (core 4-linked) biosynthesis, precursor 7 => H+ + UDP(3-) + keratan sulfate II (core 4-linked) biosynthesis, precursor 8  (Golgi apparatus)
   Genes: B3GNT2 [HGNC:15629] or B4GAT1 [HGNC:15685] or B3GNT2 [HGNC:15629] or B3GNT8 [HGNC:24139] or B3GNT7 [HGNC:18811] or B3GNT8 [HGNC:24139] or QTGAL [HGNC:21727] or B3GNT4 [HGNC:15683] or B3GNT3 [HGNC:13528]
   Evidence: PMID 10747980, 11042166, 12061784, 12512857, 15560372, 15620693, 9405606

9. galactose/N-acetylglucosamine 6-O-sulfotransferase, Golgi apparatus
   keratan sulfate II (core 4-linked) biosynthesis, precursor 8 + 3'-phosphonato-5'-adenylyl sulfate(4-) => H+ + keratan sulfate II (core 4-linked) biosynthesis, precursor 9 + adenosine 3',5'-bismonophosphate(4-)  (Golgi apparatus)
   Genes: CHST2 [HGNC:1970] or CHST4 [HGNC:1972] or CHST5 [HGNC:1973] or CHST6 [HGNC:6938]
   Evidence: PMID 10330415, 10491328, 10913333, 11278593, 12403612, 12855678, 9722682

10. beta-N-acetylglucosaminylglycopeptide beta-1,4-galactosyltransferase, Golgi, EC 2.4.1.38
   UDP-D-galactose(2-) + keratan sulfate II (core 4-linked) biosynthesis, precursor 9 => H+ + UDP(3-) + keratan sulfate II (core 4-linked) biosynthesis, precursor 10  (Golgi apparatus)
   Genes: B4GALT1 [HGNC:924] or B4GALT2 [HGNC:925] or B4GALT3 [HGNC:926] or B4GALT5 [HGNC:928]
   Evidence: PMID 10747980, 12512857, 3094506, 3144273, 9405390, 9435216
   Note: Keratan sulfate II biosynthesis NCD

11. galactose/N-acetylglucosamine 6-O-sulfotransferase, Golgi apparatus
   keratan sulfate II (core 4-linked) biosynthesis, precursor 10 + 3'-phosphonato-5'-adenylyl sulfate(4-) => H+ + adenosine 3',5'-bismonophosphate(4-) + keratan sulfate II (core 4-linked)  (Golgi apparatus)
   Genes: CHST1 [HGNC:1969] or CHST3 [HGNC:1971]
   Evidence: PMID 12403612, 8991509, 9405439, 9714738

12. beta-galactoside alpha-2,3-sialyltransferase (core 2), EC 2.4.99.4
   Core 2 + CMP-N-acetyl-beta-neuraminate(2-) => H+ + CMP(2-) + keratan sulfate II (core 2-linked) biosynthesis, precursor 1  (Golgi apparatus)
   Genes: ST3GAL1 [HGNC:10862] or ST3GAL2 [HGNC:10863] or ST3GAL4 [HGNC:10864]
   Evidence: PMID 10504389, 7901202, 8027041, 8288606, 8920913

13. beta-N-acetylglucosaminylglycopeptide beta-1,4-galactosyltransferase, Golgi, EC 2.4.1.38
   UDP-D-galactose(2-) + keratan sulfate II (core 2-linked) biosynthesis, precursor 1 => H+ + UDP(3-) + keratan sulfate II (core 2-linked) biosynthesis, precursor 2  (Golgi apparatus)
   Genes: B4GALT1 [HGNC:924] or B4GALT2 [HGNC:925] or B4GALT3 [HGNC:926] or B4GALT5 [HGNC:928]
   Evidence: PMID 12512857, 1903938, 3094506, 3144273, 9405390, 9435216
   Note: Keratan sulfate II biosynthesis NCD

14. N-acetyllactosaminide beta-1,3-N-acetylglucosaminyltransferase, Golgi apparatus, EC 2.4.1.149
   UDP-N-acetyl-alpha-D-glucosamine(2-) + keratan sulfate II (core 2-linked) biosynthesis, precursor 2 => H+ + UDP(3-) + keratan sulfate II (core 2-linked) biosynthesis, precursor 3  (Golgi apparatus)
   Genes: B4GAT1 [HGNC:15685] or B3GNT2 [HGNC:15629] or B3GNT7 [HGNC:18811] or B3GNT8 [HGNC:24139] or B3GNT8 [HGNC:24139] or QTGAL [HGNC:21727] or B3GNT3 [HGNC:13528] or B3GNT2 [HGNC:15629] or B3GNT4 [HGNC:15683]
   Evidence: PMID 10747980, 11042166, 12061784, 12512857, 15560372, 15620693, 9405606

15. beta-N-acetylglucosaminylglycopeptide beta-1,4-galactosyltransferase, Golgi, EC 2.4.1.38
   UDP-D-galactose(2-) + keratan sulfate II (core 2-linked) biosynthesis, precursor 3 => H+ + UDP(3-) + keratan sulfate II (core 2-linked) biosynthesis, precursor 4  (Golgi apparatus)
   Genes: B4GALT1 [HGNC:924] or B4GALT2 [HGNC:925] or B4GALT3 [HGNC:926] or B4GALT5 [HGNC:928]
   Evidence: PMID 12512857, 1903938, 3094506, 3144273, 9405390, 9435216
   Note: Keratan sulfate II biosynthesis NCD

16. N-acetyllactosaminide beta-1,3-N-acetylglucosaminyltransferase, Golgi apparatus, EC 2.4.1.149
   UDP-N-acetyl-alpha-D-glucosamine(2-) + keratan sulfate II (core 2-linked) biosynthesis, precursor 4 => H+ + UDP(3-) + keratan sulfate II (core 2-linked) biosynthesis, precursor 5  (Golgi apparatus)
   Genes: B3GNT4 [HGNC:15683] or B3GNT8 [HGNC:24139] or B4GAT1 [HGNC:15685] or QTGAL [HGNC:21727] or B3GNT8 [HGNC:24139] or B3GNT7 [HGNC:18811] or B3GNT3 [HGNC:13528] or B3GNT2 [HGNC:15629] or B3GNT2 [HGNC:15629]
   Evidence: PMID 10747980, 11042166, 12061784, 12512857, 15560372, 15620693, 9405606

17. galactose/N-acetylglucosamine 6-O-sulfotransferase, Golgi apparatus
   keratan sulfate II (core 2-linked) biosynthesis, precursor 5 + 3'-phosphonato-5'-adenylyl sulfate(4-) => H+ + keratan sulfate II (core 2-linked) biosynthesis, precursor 6 + adenosine 3',5'-bismonophosphate(4-)  (Golgi apparatus)
   Genes: CHST2 [HGNC:1970] or CHST4 [HGNC:1972] or CHST5 [HGNC:1973] or CHST6 [HGNC:6938]
   Evidence: PMID 10330415, 10491328, 10913333, 11278593, 12403612, 12855678, 9722682

18. beta-N-acetylglucosaminylglycopeptide beta-1,4-galactosyltransferase, Golgi, EC 2.4.1.38
   UDP-D-galactose(2-) + keratan sulfate II (core 2-linked) biosynthesis, precursor 6 => H+ + UDP(3-) + keratan sulfate II (core 2-linked) biosynthesis, precursor 7  (Golgi apparatus)
   Genes: B4GALT1 [HGNC:924] or B4GALT2 [HGNC:925] or B4GALT3 [HGNC:926] or B4GALT5 [HGNC:928]
   Evidence: PMID 12512857, 1903938, 3094506, 3144273, 9405390, 9435216
   Note: Keratan sulfate II biosynthesis NCD

19. N-acetyllactosaminide beta-1,3-N-acetylglucosaminyltransferase, Golgi apparatus, EC 2.4.1.149
   UDP-N-acetyl-alpha-D-glucosamine(2-) + keratan sulfate II (core 2-linked) biosynthesis, precursor 7 => H+ + UDP(3-) + keratan sulfate II (core 2-linked) biosynthesis, precursor 8  (Golgi apparatus)
   Genes: B3GNT3 [HGNC:13528] or B4GAT1 [HGNC:15685] or B3GNT8 [HGNC:24139] or B3GNT2 [HGNC:15629] or B3GNT4 [HGNC:15683] or B3GNT8 [HGNC:24139] or B3GNT2 [HGNC:15629] or B3GNT7 [HGNC:18811] or QTGAL [HGNC:21727]
   Evidence: PMID 10747980, 11042166, 12061784, 12512857, 15560372, 15620693, 9405606

20. galactose/N-acetylglucosamine 6-O-sulfotransferase, Golgi apparatus
   keratan sulfate II (core 2-linked) biosynthesis, precursor 8 + 3'-phosphonato-5'-adenylyl sulfate(4-) => H+ + keratan sulfate II (core 2-linked) biosynthesis, precursor 9 + adenosine 3',5'-bismonophosphate(4-)  (Golgi apparatus)
   Genes: CHST2 [HGNC:1970] or CHST4 [HGNC:1972] or CHST5 [HGNC:1973] or CHST6 [HGNC:6938]
   Evidence: PMID 10330415, 10491328, 10913333, 11278593, 12403612, 12855678, 9722682

21. beta-N-acetylglucosaminylglycopeptide beta-1,4-galactosyltransferase, Golgi, EC 2.4.1.38
   UDP-D-galactose(2-) + keratan sulfate II (core 2-linked) biosynthesis, precursor 9 => H+ + UDP(3-) + keratan sulfate II (core 2-linked) biosynthesis, precursor 10  (Golgi apparatus)
   Genes: B4GALT1 [HGNC:924] or B4GALT2 [HGNC:925] or B4GALT3 [HGNC:926] or B4GALT5 [HGNC:928]
   Evidence: PMID 12512857, 1903938, 3094506, 3144273, 9405390, 9435216
   Note: Keratan sulfate II biosynthesis NCD

22. galactose/N-acetylglucosamine 6-O-sulfotransferase, Golgi apparatus
   keratan sulfate II (core 2-linked) biosynthesis, precursor 10 + 3'-phosphonato-5'-adenylyl sulfate(4-) => H+ + adenosine 3',5'-bismonophosphate(4-) + keratan sulfate II (core 2-linked)  (Golgi apparatus)
   Genes: CHST1 [HGNC:1969] or CHST3 [HGNC:1971]
   Evidence: PMID 12403612, 8991509, 9405439, 9714738

23. beta-galactoside alpha-2,3-sialyltransferase (complex N-glycan), EC 2.4.99.6
   CMP-N-acetyl-beta-neuraminate(2-) + {[galactosyl-(1,4)-N-Acetyl-glucosaminyl-(1,2)-mannosyl-(1,3)-],[N-acetyl-glucosaminyl-(1,2)-mannosyl-(1,6)-]mannosyl-(1,4)-N-acetyl-glucosaminyl-(1,4)-[fucosyl-(1,6)]-N-acetyl-glucosaminyl}asparagine => H+ + keratan sulfate I biosynthesis, precursor 1 + CMP(2-)  (Golgi apparatus)
   Genes: ST3GAL3 [HGNC:10866]
   Evidence: PMID 8333853

24. N-acetyllactosaminide beta-1,3-N-acetylglucosaminyltransferase, Golgi apparatus, EC 2.4.1.149
   UDP-N-acetyl-alpha-D-glucosamine(2-) + keratan sulfate I biosynthesis, precursor 1 => H+ + UDP(3-) + keratan sulfate I biosynthesis, precursor 2  (Golgi apparatus)
   Genes: B4GAT1 [HGNC:15685] or B3GNT2 [HGNC:15629] or B3GNT7 [HGNC:18811] or B3GNT3 [HGNC:13528] or B3GNT8 [HGNC:24139] or QTGAL [HGNC:21727] or B3GNT8 [HGNC:24139] or B3GNT2 [HGNC:15629] or B3GNT4 [HGNC:15683]
   Evidence: PMID 10747980, 11042166, 12061784, 12512857, 15560372, 15620693, 9405606

25. beta-N-acetylglucosaminylglycopeptide beta-1,4-galactosyltransferase, Golgi, EC 2.4.1.38
   UDP-D-galactose(2-) + keratan sulfate I biosynthesis, precursor 2 => H+ + UDP(3-) + keratan sulfate I biosynthesis, precursor 3  (Golgi apparatus)
   Genes: B4GALT1 [HGNC:924] or B4GALT2 [HGNC:925] or B4GALT3 [HGNC:926] or B4GALT5 [HGNC:928]
   Evidence: PMID 12512857, 1903938, 3094506, 3144273, 9405390, 9435216
   Note: Keratan sulfate I biosynthesis NCD

26. N-acetyllactosaminide beta-1,3-N-acetylglucosaminyltransferase, Golgi apparatus, EC 2.4.1.149
   UDP-N-acetyl-alpha-D-glucosamine(2-) + keratan sulfate I biosynthesis, precursor 3 => H+ + UDP(3-) + keratan sulfate I biosynthesis, precursor 4  (Golgi apparatus)
   Genes: B3GNT4 [HGNC:15683] or B3GNT8 [HGNC:24139] or B4GAT1 [HGNC:15685] or QTGAL [HGNC:21727] or B3GNT8 [HGNC:24139] or B3GNT7 [HGNC:18811] or B3GNT3 [HGNC:13528] or B3GNT2 [HGNC:15629] or B3GNT2 [HGNC:15629]
   Evidence: PMID 10747980, 11042166, 12061784, 12512857, 15560372, 15620693, 9405606

27. galactose/N-acetylglucosamine 6-O-sulfotransferase, Golgi apparatus
   keratan sulfate I biosynthesis, precursor 4 + 3'-phosphonato-5'-adenylyl sulfate(4-) => H+ + keratan sulfate I biosynthesis, precursor 5 + adenosine 3',5'-bismonophosphate(4-)  (Golgi apparatus)
   Genes: CHST2 [HGNC:1970] or CHST4 [HGNC:1972] or CHST5 [HGNC:1973] or CHST6 [HGNC:6938]
   Evidence: PMID 10330415, 10491328, 10913333, 11278593, 12403612, 12855678, 9722682

28. beta-N-acetylglucosaminylglycopeptide beta-1,4-galactosyltransferase, Golgi, EC 2.4.1.38
   UDP-D-galactose(2-) + keratan sulfate I biosynthesis, precursor 5 => H+ + UDP(3-) + keratan sulfate I biosynthesis, precursor 6  (Golgi apparatus)
   Genes: B4GALT1 [HGNC:924] or B4GALT2 [HGNC:925] or B4GALT3 [HGNC:926] or B4GALT5 [HGNC:928]
   Evidence: PMID 12512857, 1903938, 3094506, 3144273, 9405390, 9435216
   Note: Keratan sulfate I biosynthesis NCD

29. N-acetyllactosaminide beta-1,3-N-acetylglucosaminyltransferase, Golgi apparatus, EC 2.4.1.149
   UDP-N-acetyl-alpha-D-glucosamine(2-) + keratan sulfate I biosynthesis, precursor 6 => H+ + UDP(3-) + keratan sulfate I biosynthesis, precursor 7  (Golgi apparatus)
   Genes: B3GNT4 [HGNC:15683] or B3GNT8 [HGNC:24139] or B4GAT1 [HGNC:15685] or QTGAL [HGNC:21727] or B3GNT8 [HGNC:24139] or B3GNT7 [HGNC:18811] or B3GNT3 [HGNC:13528] or B3GNT2 [HGNC:15629] or B3GNT2 [HGNC:15629]
   Evidence: PMID 10747980, 11042166, 12061784, 12512857, 15560372, 15620693, 9405606

30. galactose/N-acetylglucosamine 6-O-sulfotransferase, Golgi apparatus
   keratan sulfate I biosynthesis, precursor 7 + 3'-phosphonato-5'-adenylyl sulfate(4-) => H+ + keratan sulfate I biosynthesis, precursor 8 + adenosine 3',5'-bismonophosphate(4-)  (Golgi apparatus)
   Genes: CHST2 [HGNC:1970] or CHST4 [HGNC:1972] or CHST5 [HGNC:1973] or CHST6 [HGNC:6938]
   Evidence: PMID 10330415, 10491328, 10913333, 11278593, 12403612, 12855678, 9722682

31. beta-N-acetylglucosaminylglycopeptide beta-1,4-galactosyltransferase, Golgi, EC 2.4.1.38
   UDP-D-galactose(2-) + keratan sulfate I biosynthesis, precursor 8 => H+ + UDP(3-) + keratan sulfate I biosynthesis, precursor 9  (Golgi apparatus)
   Genes: B4GALT1 [HGNC:924] or B4GALT2 [HGNC:925] or B4GALT3 [HGNC:926] or B4GALT5 [HGNC:928]
   Evidence: PMID 12512857, 1903938, 3094506, 3144273, 9405390, 9435216
   Note: Keratan sulfate I biosynthesis NCD

32. N-acetyllactosaminide beta-1,3-N-acetylglucosaminyltransferase, Golgi apparatus, EC 2.4.1.149
   UDP-N-acetyl-alpha-D-glucosamine(2-) + keratan sulfate I biosynthesis, precursor 9 => H+ + UDP(3-) + keratan sulfate I biosynthesis, precursor 10  (Golgi apparatus)
   Genes: B3GNT4 [HGNC:15683] or B3GNT8 [HGNC:24139] or B4GAT1 [HGNC:15685] or QTGAL [HGNC:21727] or B3GNT8 [HGNC:24139] or B3GNT7 [HGNC:18811] or B3GNT3 [HGNC:13528] or B3GNT2 [HGNC:15629] or B3GNT2 [HGNC:15629]
   Evidence: PMID 10747980, 11042166, 12061784, 12512857, 15560372, 15620693, 9405606

33. galactose/N-acetylglucosamine 6-O-sulfotransferase, Golgi apparatus
   keratan sulfate I biosynthesis, precursor 10 + 3'-phosphonato-5'-adenylyl sulfate(4-) => H+ + keratan sulfate I biosynthesis, precursor 11 + adenosine 3',5'-bismonophosphate(4-)  (Golgi apparatus)
   Genes: CHST2 [HGNC:1970] or CHST4 [HGNC:1972] or CHST5 [HGNC:1973] or CHST6 [HGNC:6938]
   Evidence: PMID 10330415, 10491328, 10913333, 11278593, 12403612, 12855678, 9722682

34. beta-N-acetylglucosaminylglycopeptide beta-1,4-galactosyltransferase, Golgi, EC 2.4.1.38
   UDP-D-galactose(2-) + keratan sulfate I biosynthesis, precursor 11 => H+ + UDP(3-) + keratan sulfate I biosynthesis, precursor 12  (Golgi apparatus)
   Genes: B4GALT1 [HGNC:924] or B4GALT2 [HGNC:925] or B4GALT3 [HGNC:926] or B4GALT5 [HGNC:928]
   Evidence: PMID 12512857, 1903938, 3094506, 3144273, 9405390, 9435216
   Note: Keratan sulfate I biosynthesis NCD

35. N-acetyllactosaminide beta-1,3-N-acetylglucosaminyltransferase, Golgi apparatus, EC 2.4.1.149
   UDP-N-acetyl-alpha-D-glucosamine(2-) + keratan sulfate I biosynthesis, precursor 12 => H+ + UDP(3-) + keratan sulfate I biosynthesis, precursor 13  (Golgi apparatus)
   Genes: B3GNT4 [HGNC:15683] or B3GNT8 [HGNC:24139] or B4GAT1 [HGNC:15685] or QTGAL [HGNC:21727] or B3GNT8 [HGNC:24139] or B3GNT7 [HGNC:18811] or B3GNT3 [HGNC:13528] or B3GNT2 [HGNC:15629] or B3GNT2 [HGNC:15629]
   Evidence: PMID 10747980, 11042166, 12061784, 12512857, 15560372, 15620693, 9405606

36. galactose/N-acetylglucosamine 6-O-sulfotransferase, Golgi apparatus
   keratan sulfate I biosynthesis, precursor 13 + 3'-phosphonato-5'-adenylyl sulfate(4-) => H+ + keratan sulfate I biosynthesis, precursor 14 + adenosine 3',5'-bismonophosphate(4-)  (Golgi apparatus)
   Genes: CHST2 [HGNC:1970] or CHST4 [HGNC:1972] or CHST5 [HGNC:1973] or CHST6 [HGNC:6938]
   Evidence: PMID 10330415, 10491328, 10913333, 11278593, 12403612, 12855678, 9722682

37. beta-N-acetylglucosaminylglycopeptide beta-1,4-galactosyltransferase, Golgi, EC 2.4.1.38
   UDP-D-galactose(2-) + keratan sulfate I biosynthesis, precursor 14 => H+ + UDP(3-) + keratan sulfate I biosynthesis, precursor 15  (Golgi apparatus)
   Genes: B4GALT1 [HGNC:924] or B4GALT2 [HGNC:925] or B4GALT3 [HGNC:926] or B4GALT5 [HGNC:928]
   Evidence: PMID 12512857, 1903938, 3094506, 3144273, 9405390, 9435216
   Note: Keratan sulfate I biosynthesis NCD

38. N-acetyllactosaminide beta-1,3-N-acetylglucosaminyltransferase, Golgi apparatus, EC 2.4.1.149
   UDP-N-acetyl-alpha-D-glucosamine(2-) + keratan sulfate I biosynthesis, precursor 15 => H+ + UDP(3-) + keratan sulfate I biosynthesis, precursor 16  (Golgi apparatus)
   Genes: QTGAL [HGNC:21727] or B3GNT4 [HGNC:15683] or B3GNT3 [HGNC:13528] or B3GNT8 [HGNC:24139] or B3GNT2 [HGNC:15629] or B3GNT8 [HGNC:24139] or B3GNT2 [HGNC:15629] or B4GAT1 [HGNC:15685] or B3GNT7 [HGNC:18811]
   Evidence: PMID 10747980, 11042166, 12061784, 12512857, 15560372, 15620693, 9405606

39. galactose/N-acetylglucosamine 6-O-sulfotransferase, Golgi apparatus
   keratan sulfate I biosynthesis, precursor 16 + 3'-phosphonato-5'-adenylyl sulfate(4-) => H+ + keratan sulfate I biosynthesis, precursor 17 + adenosine 3',5'-bismonophosphate(4-)  (Golgi apparatus)
   Genes: CHST2 [HGNC:1970] or CHST4 [HGNC:1972] or CHST5 [HGNC:1973] or CHST6 [HGNC:6938]
   Evidence: PMID 10330415, 10491328, 10913333, 11278593, 12403612, 12855678, 9722682

40. beta-N-acetylglucosaminylglycopeptide beta-1,4-galactosyltransferase, Golgi, EC 2.4.1.38
   UDP-D-galactose(2-) + keratan sulfate I biosynthesis, precursor 17 => H+ + UDP(3-) + keratan sulfate I biosynthesis, precursor 18  (Golgi apparatus)
   Genes: B4GALT1 [HGNC:924] or B4GALT2 [HGNC:925] or B4GALT3 [HGNC:926] or B4GALT5 [HGNC:928]
   Evidence: PMID 12512857, 1903938, 3094506, 3144273, 9405390, 9435216
   Note: Keratan sulfate I biosynthesis NCD

41. N-acetyllactosaminide beta-1,3-N-acetylglucosaminyltransferase, Golgi apparatus, EC 2.4.1.149
   UDP-N-acetyl-alpha-D-glucosamine(2-) + keratan sulfate I biosynthesis, precursor 18 => H+ + UDP(3-) + keratan sulfate I biosynthesis, precursor 19  (Golgi apparatus)
   Genes: B3GNT4 [HGNC:15683] or B3GNT2 [HGNC:15629] or B4GAT1 [HGNC:15685] or QTGAL [HGNC:21727] or B3GNT8 [HGNC:24139] or B3GNT7 [HGNC:18811] or B3GNT8 [HGNC:24139] or B3GNT3 [HGNC:13528] or B3GNT2 [HGNC:15629]
   Evidence: PMID 10747980, 11042166, 12061784, 12512857, 15560372, 15620693, 9405606

42. galactose/N-acetylglucosamine 6-O-sulfotransferase, Golgi apparatus
   keratan sulfate I biosynthesis, precursor 19 + 3'-phosphonato-5'-adenylyl sulfate(4-) => H+ + keratan sulfate I biosynthesis, precursor 20 + adenosine 3',5'-bismonophosphate(4-)  (Golgi apparatus)
   Genes: CHST2 [HGNC:1970] or CHST4 [HGNC:1972] or CHST5 [HGNC:1973] or CHST6 [HGNC:6938]
   Evidence: PMID 10330415, 10491328, 10913333, 11278593, 12403612, 12855678, 9722682

43. beta-N-acetylglucosaminylglycopeptide beta-1,4-galactosyltransferase, Golgi, EC 2.4.1.38
   UDP-D-galactose(2-) + keratan sulfate I biosynthesis, precursor 20 => H+ + UDP(3-) + keratan sulfate I biosynthesis, precursor 21  (Golgi apparatus)
   Genes: B4GALT1 [HGNC:924] or B4GALT2 [HGNC:925] or B4GALT3 [HGNC:926] or B4GALT5 [HGNC:928]
   Evidence: PMID 12512857, 1903938, 3094506, 3144273, 9405390, 9435216
   Note: Keratan sulfate I biosynthesis NCD

44. N-acetyllactosaminide beta-1,3-N-acetylglucosaminyltransferase, Golgi apparatus, EC 2.4.1.149
   UDP-N-acetyl-alpha-D-glucosamine(2-) + keratan sulfate I biosynthesis, precursor 21 => H+ + UDP(3-) + keratan sulfate I biosynthesis, precursor 22  (Golgi apparatus)
   Genes: B3GNT4 [HGNC:15683] or B3GNT8 [HGNC:24139] or B4GAT1 [HGNC:15685] or QTGAL [HGNC:21727] or B3GNT8 [HGNC:24139] or B3GNT7 [HGNC:18811] or B3GNT3 [HGNC:13528] or B3GNT2 [HGNC:15629] or B3GNT2 [HGNC:15629]
   Evidence: PMID 10747980, 11042166, 12061784, 12512857, 15560372, 15620693, 9405606

45. galactose/N-acetylglucosamine 6-O-sulfotransferase, Golgi apparatus
   keratan sulfate I biosynthesis, precursor 22 + 3'-phosphonato-5'-adenylyl sulfate(4-) => H+ + keratan sulfate I biosynthesis, precursor 23 + adenosine 3',5'-bismonophosphate(4-)  (Golgi apparatus)
   Genes: CHST2 [HGNC:1970] or CHST4 [HGNC:1972] or CHST5 [HGNC:1973] or CHST6 [HGNC:6938]
   Evidence: PMID 10330415, 10491328, 10913333, 11278593, 12403612, 12855678, 9722682

46. beta-N-acetylglucosaminylglycopeptide beta-1,4-galactosyltransferase, Golgi, EC 2.4.1.38
   UDP-D-galactose(2-) + keratan sulfate I biosynthesis, precursor 23 => H+ + UDP(3-) + keratan sulfate I biosynthesis, precursor 24  (Golgi apparatus)
   Genes: B4GALT1 [HGNC:924] or B4GALT2 [HGNC:925] or B4GALT3 [HGNC:926] or B4GALT5 [HGNC:928]
   Evidence: PMID 12512857, 1903938, 3094506, 3144273, 9405390, 9435216
   Note: Keratan sulfate I biosynthesis NCD

47. N-acetyllactosaminide beta-1,3-N-acetylglucosaminyltransferase, Golgi apparatus, EC 2.4.1.149
   UDP-N-acetyl-alpha-D-glucosamine(2-) + keratan sulfate I biosynthesis, precursor 24 => H+ + UDP(3-) + keratan sulfate I biosynthesis, precursor 25  (Golgi apparatus)
   Genes: B3GNT4 [HGNC:15683] or B3GNT8 [HGNC:24139] or B4GAT1 [HGNC:15685] or QTGAL [HGNC:21727] or B3GNT8 [HGNC:24139] or B3GNT7 [HGNC:18811] or B3GNT3 [HGNC:13528] or B3GNT2 [HGNC:15629] or B3GNT2 [HGNC:15629]
   Evidence: PMID 10747980, 11042166, 12061784, 12512857, 15560372, 15620693, 9405606

48. galactose/N-acetylglucosamine 6-O-sulfotransferase, Golgi apparatus
   keratan sulfate I biosynthesis, precursor 25 + 3'-phosphonato-5'-adenylyl sulfate(4-) => H+ + keratan sulfate I biosynthesis, precursor 26 + adenosine 3',5'-bismonophosphate(4-)  (Golgi apparatus)
   Genes: CHST2 [HGNC:1970] or CHST4 [HGNC:1972] or CHST5 [HGNC:1973] or CHST6 [HGNC:6938]
   Evidence: PMID 10330415, 10491328, 10913333, 11278593, 12403612, 12855678, 9722682

49. beta-N-acetylglucosaminylglycopeptide beta-1,4-galactosyltransferase, Golgi, EC 2.4.1.38
   UDP-D-galactose(2-) + keratan sulfate I biosynthesis, precursor 26 => H+ + UDP(3-) + keratan sulfate I biosynthesis, precursor 27  (Golgi apparatus)
   Genes: B4GALT1 [HGNC:924] or B4GALT2 [HGNC:925] or B4GALT3 [HGNC:926] or B4GALT5 [HGNC:928]
   Evidence: PMID 12512857, 1903938, 3094506, 3144273, 9405390, 9435216
   Note: Keratan sulfate I biosynthesis NCD

50. N-acetyllactosaminide beta-1,3-N-acetylglucosaminyltransferase, Golgi apparatus, EC 2.4.1.149
   UDP-N-acetyl-alpha-D-glucosamine(2-) + keratan sulfate I biosynthesis, precursor 27 => H+ + UDP(3-) + keratan sulfate I biosynthesis, precursor 28  (Golgi apparatus)
   Genes: B3GNT4 [HGNC:15683] or B3GNT8 [HGNC:24139] or B4GAT1 [HGNC:15685] or QTGAL [HGNC:21727] or B3GNT8 [HGNC:24139] or B3GNT7 [HGNC:18811] or B3GNT3 [HGNC:13528] or B3GNT2 [HGNC:15629] or B3GNT2 [HGNC:15629]
   Evidence: PMID 10747980, 11042166, 12061784, 12512857, 15560372, 15620693, 9405606

51. galactose/N-acetylglucosamine 6-O-sulfotransferase, Golgi apparatus
   keratan sulfate I biosynthesis, precursor 28 + 3'-phosphonato-5'-adenylyl sulfate(4-) => H+ + keratan sulfate I biosynthesis, precursor 29 + adenosine 3',5'-bismonophosphate(4-)  (Golgi apparatus)
   Genes: CHST2 [HGNC:1970] or CHST4 [HGNC:1972] or CHST5 [HGNC:1973] or CHST6 [HGNC:6938]
   Evidence: PMID 10330415, 10491328, 10913333, 11278593, 12403612, 12855678, 9722682

52. beta-N-acetylglucosaminylglycopeptide beta-1,4-galactosyltransferase, Golgi, EC 2.4.1.38
   UDP-D-galactose(2-) + keratan sulfate I biosynthesis, precursor 29 => H+ + UDP(3-) + keratan sulfate I biosynthesis, precursor 30  (Golgi apparatus)
   Genes: B4GALT1 [HGNC:924] or B4GALT2 [HGNC:925] or B4GALT3 [HGNC:926] or B4GALT5 [HGNC:928]
   Evidence: PMID 12512857, 1903938, 3094506, 3144273, 9405390, 9435216
   Note: Keratan sulfate I biosynthesis NCD

53. N-acetyllactosaminide beta-1,3-N-acetylglucosaminyltransferase, Golgi apparatus, EC 2.4.1.149
   UDP-N-acetyl-alpha-D-glucosamine(2-) + keratan sulfate I biosynthesis, precursor 30 => H+ + UDP(3-) + keratan sulfate I biosynthesis, precursor 31  (Golgi apparatus)
   Genes: B3GNT4 [HGNC:15683] or B3GNT8 [HGNC:24139] or B4GAT1 [HGNC:15685] or QTGAL [HGNC:21727] or B3GNT8 [HGNC:24139] or B3GNT7 [HGNC:18811] or B3GNT3 [HGNC:13528] or B3GNT2 [HGNC:15629] or B3GNT2 [HGNC:15629]
   Evidence: PMID 10747980, 11042166, 12061784, 12512857, 15560372, 15620693, 9405606

54. galactose/N-acetylglucosamine 6-O-sulfotransferase, Golgi apparatus
   keratan sulfate I biosynthesis, precursor 31 + 3'-phosphonato-5'-adenylyl sulfate(4-) => H+ + keratan sulfate I biosynthesis, precursor 32 + adenosine 3',5'-bismonophosphate(4-)  (Golgi apparatus)
   Genes: CHST2 [HGNC:1970] or CHST4 [HGNC:1972] or CHST5 [HGNC:1973] or CHST6 [HGNC:6938]
   Evidence: PMID 10330415, 10491328, 10913333, 11278593, 12403612, 12855678, 9722682

55. beta-N-acetylglucosaminylglycopeptide beta-1,4-galactosyltransferase, Golgi, EC 2.4.1.38
   UDP-D-galactose(2-) + keratan sulfate I biosynthesis, precursor 32 => H+ + UDP(3-) + keratan sulfate I biosynthesis, precursor 33  (Golgi apparatus)
   Genes: B4GALT1 [HGNC:924] or B4GALT2 [HGNC:925] or B4GALT3 [HGNC:926] or B4GALT5 [HGNC:928]
   Evidence: PMID 12512857, 1903938, 3094506, 3144273, 9405390, 9435216
   Note: Keratan sulfate I biosynthesis NCD

56. N-acetyllactosaminide beta-1,3-N-acetylglucosaminyltransferase, Golgi apparatus, EC 2.4.1.149
   UDP-N-acetyl-alpha-D-glucosamine(2-) + keratan sulfate I biosynthesis, precursor 33 => H+ + UDP(3-) + keratan sulfate I biosynthesis, precursor 34  (Golgi apparatus)
   Genes: B3GNT4 [HGNC:15683] or B3GNT8 [HGNC:24139] or B4GAT1 [HGNC:15685] or QTGAL [HGNC:21727] or B3GNT8 [HGNC:24139] or B3GNT7 [HGNC:18811] or B3GNT3 [HGNC:13528] or B3GNT2 [HGNC:15629] or B3GNT2 [HGNC:15629]
   Evidence: PMID 10747980, 11042166, 12061784, 12512857, 15560372, 15620693, 9405606

57. galactose/N-acetylglucosamine 6-O-sulfotransferase, Golgi apparatus
   keratan sulfate I biosynthesis, precursor 34 + 3'-phosphonato-5'-adenylyl sulfate(4-) => H+ + keratan sulfate I biosynthesis, precursor 35 + adenosine 3',5'-bismonophosphate(4-)  (Golgi apparatus)
   Genes: CHST2 [HGNC:1970] or CHST4 [HGNC:1972] or CHST5 [HGNC:1973] or CHST6 [HGNC:6938]
   Evidence: PMID 10330415, 10491328, 10913333, 11278593, 12403612, 12855678, 9722682

58. beta-N-acetylglucosaminylglycopeptide beta-1,4-galactosyltransferase, Golgi, EC 2.4.1.38
   UDP-D-galactose(2-) + keratan sulfate I biosynthesis, precursor 35 => H+ + UDP(3-) + keratan sulfate I biosynthesis, precursor 36  (Golgi apparatus)
   Genes: B4GALT1 [HGNC:924] or B4GALT2 [HGNC:925] or B4GALT3 [HGNC:926] or B4GALT5 [HGNC:928]
   Evidence: PMID 12512857, 1903938, 3094506, 3144273, 9405390, 9435216
   Note: Keratan sulfate I biosynthesis NCD

59. galactose/N-acetylglucosamine 6-O-sulfotransferase, Golgi apparatus
   keratan sulfate I biosynthesis, precursor 36 + 3'-phosphonato-5'-adenylyl sulfate(4-) => H+ + adenosine 3',5'-bismonophosphate(4-) + keratan sulfate I  (Golgi apparatus)
   Genes: CHST1 [HGNC:1969] or CHST3 [HGNC:1971]
   Evidence: PMID 12403612, 8991509, 9405439, 9714738

Subsystem: Keratan sulfate synthesis